Pathway figure: Tyr-Pro-induced Aß signaling pathway in SAMP8 mice
Paper: Preventive effect of Tyr-Pro, a blood-brain barrier transportable dipeptide, on memory impairment in SAMP8 mice. Xixi Li, et al. NPJ Sci Food. 2024;8(NA). PMC11683146, F6
Possible Homo sapiens genes, matched automatically to the figure's text: APP, BACE1, IDE

Caption: Aß amyloid beta, AD Alzheimer’s disease, AICD amyloid precursor protein intracellular domain, APP amyloid precursor protein, BACE1 ß-secretase enzyme, presenilin-1 γ-secretase enzyme, IDE insulin-degrading enzyme
